Reaction: P. gingivalis capped core I-lipid A (penta-acylated) + Porphyromonas gingivalis W50 O antigen = O-lipopolysaccharide (P. gingivalis) + di-trans,octa-cis-undecaprenyl diphosphate
Not balanced or not checked.
Compounds:
- P. gingivalis capped core I-lipid A (penta-acylated) (MNXM1132821; metacycM:CPD-24249), C170H306N5O93P5, charge -6, SMILES CCCCCCCCCCCCCCCC(=O)O[C@H](CCCCCCCCCCCC(C)C)CC(=O)N[C@H]1[C@H](OC[C@H]2O[C@H](OP(=O)([O-])[O-])[C@H](NC(=O)C[C@H](O)CCCCCCCCCCCC(C)C)[C@@H](OC(=O)C[C@H](O)CCCCCCCCCCCCC)[C@@H]2O)O[C@H](CO[C@]2(C(=O)[O-])C[C@@H](O[C@]3(C(=O)[O-])C[C@@H](O)[C@@H](O)[C@@H]([C@H](O)CO)O3)[C@@H](OP(=O)([O-])OC[C@H](CO[C@H]3O[C@H](CO)[C@@H](O)[C@@H](O)[C@H]3[NH3+])O[C@H]3O[C@H](CO)[C@@H](O)[C@H](O[C@H]4O[C@H](COP(=O)([O-])OCC[NH3+])[C@@H](O)[C@H](O[C@H]5O[C@H](COP(=O)([O-])OCC[NH3+])[C@@H](O)[C@H](O[C@H]6O[C@H](CO)[C@@H](O)[C@H](O[C@H]7O[C@H](CO)[C@@H](O)[C@H](O[C@H]8O[C@H](CO)[C@@H](O)[C@H](O[C@H]9O[C@H](CO)[C@@H](O)[C@H](O[C@H]%10O[C@H](CO)[C@@H](O)[C@H](O)[C@@H]%10O)[C@@H]9O)[C@@H]8O)[C@@H]7O)[C@@H]6O)[C@@H]5O)[C@@H]4O)[C@@H]3O)[C@@H]([C@H](O)CO)O2)[C@@H](OP(=O)([O-])[O-])[C@@H]1OC(=O)C[C@H](O)CCCCCCCCCC(C)C
- Porphyromonas gingivalis W50 O antigen (MNXM1134119; metacycM:CPD-24130), C127H209O64P2*, charge -2, SMILES [*]O[C@H]1[C@@H](O)[C@@H](CO)O[C@H](OC[C@H]2O[C@H](O[C@@H]3[C@@H](O)[C@@H](O)[C@H](O[C@H]4[C@@H](O)[C@@H](CO)O[C@@H](O[C@H]5[C@@H](O)[C@@H](CO)O[C@H](OC[C@H]6O[C@H](O[C@@H]7[C@@H](O)[C@@H](O)[C@H](O[C@H]8[C@@H](O)[C@@H](CO)O[C@@H](O[C@H]9[C@@H](O)[C@@H](CO)O[C@H](OC[C@H]%10O[C@H](O[C@@H]%11[C@@H](O)[C@@H](O)[C@H](O[C@H]%12[C@@H](O)[C@@H](CO)O[C@H](OP(=O)([O-])OP(=O)([O-])OC/C=C(/C)CC/C=C(/C)CC/C=C(/C)CC/C=C(/C)CC/C=C(/C)CC/C=C(/C)CC/C=C(/C)CC/C=C(/C)CC/C=C(\C)CC/C=C(\C)CCC=C(C)C)[C@@H]%12O)O[C@H]%11C)[C@H](O)[C@@H](O)[C@@H]%10O)[C@@H]9O)[C@@H]8O)O[C@H]7C)[C@H](O)[C@@H](O)[C@@H]6O)[C@@H]5O)[C@@H]4O)O[C@H]3C)[C@H](O)[C@@H](O)[C@@H]2O)[C@@H]1O
- O-lipopolysaccharide (P. gingivalis) (MNXM1134134; metacycM:CPD-24250), C242H425N5O150P5*, charge -6, SMILES [*]O[C@H]1[C@@H](O)[C@@H](CO)O[C@H](OC[C@H]2O[C@H](O[C@H]3[C@H](O)[C@H](O)[C@H](O[C@H]4[C@@H](O)[C@@H](CO)O[C@@H](O[C@H]5[C@@H](O)[C@@H](CO)O[C@H](OC[C@H]6O[C@H](O[C@H]7[C@H](O)[C@H](O)[C@H](O[C@H]8[C@@H](O)[C@@H](CO)O[C@@H](O[C@H]9[C@@H](O)[C@@H](CO)O[C@H](OC[C@H]%10O[C@H](O[C@H]%11[C@H](O)[C@H](O)[C@H](O[C@H]%12[C@@H](O)[C@@H](CO)O[C@H](O[C@@H]%13[C@H](O)[C@@H](O[C@@H]%14[C@H](O)[C@@H](O[C@@H]%15[C@H](O)[C@@H](O[C@@H]%16[C@H](O)[C@@H](O[C@@H]%17[C@H](O)[C@@H](O[C@@H]%18[C@H](O)[C@@H](O[C@@H]%19[C@H](O)[C@@H](O[C@@H]%20[C@H](O)[C@@H](O[C@@H](CO[C@H]%21O[C@H](CO)[C@@H](O)[C@@H](O)[C@H]%21[NH3+])COP(=O)([O-])O[C@H]%21[C@@H]([C@H](O)CO)O[C@@](OC[C@H]%22O[C@@H](OC[C@H]%23O[C@H](OP(=O)([O-])[O-])[C@H](NC(=O)C[C@H](O)CCCCCCCCCCCC(C)C)[C@@H](OC(=O)C[C@H](O)CCCCCCCCCCCCC)[C@@H]%23O)[C@H](NC(=O)C[C@@H](CCCCCCCCCCCC(C)C)OC(=O)CCCCCCCCCCCCCCC)[C@@H](OC(=O)C[C@H](O)CCCCCCCCCC(C)C)[C@@H]%22OP(=O)([O-])[O-])(C(=O)[O-])C[C@H]%21O[C@]%21(C(=O)[O-])C[C@@H](O)[C@@H](O)[C@@H]([C@H](O)CO)O%21)O[C@H](CO)[C@H]%20O)O[C@H](COP(=O)([O-])OCC[NH3+])[C@H]%19O)O[C@H](COP(=O)([O-])OCC[NH3+])[C@H]%18O)O[C@H](CO)[C@H]%17O)O[C@H](CO)[C@H]%16O)O[C@H](CO)[C@H]%15O)O[C@H](CO)[C@H]%14O)O[C@H](CO)[C@H]%13O)[C@@H]%12O)O[C@@H]%11C)[C@H](O)[C@@H](O)[C@@H]%10O)[C@@H]9O)[C@@H]8O)O[C@@H]7C)[C@H](O)[C@@H](O)[C@@H]6O)[C@@H]5O)[C@@H]4O)O[C@@H]3C)[C@H](O)[C@@H](O)[C@@H]2O)[C@@H]1O
- di-trans,octa-cis-undecaprenyl diphosphate (MNXM1364683; chebi:58405), C55H89O7P2, charge -3, SMILES CC(C)=CCC/C(C)=C/CC/C(C)=C/CC/C(C)=C\CC/C(C)=C\CC/C(C)=C\CC/C(C)=C\CC/C(C)=C\CC/C(C)=C\CC/C(C)=C\CC/C(C)=C\COP(=O)([O-])OP(=O)([O-])[O-]

The same reaction in each source database:
- MetaCyc: P. gingivalis capped core I-lipid A (penta-acylated) + Porphyromonas gingivalis W50 O antigen => O-lipopolysaccharide (P. gingivalis) + di-trans,octa-cis-undecaprenyl diphosphate + H+

Names: O-antigen ligase
EC numbers: 2.4.99.26 (O-antigen ligase)
Source identifiers: MetaCyc RXN-22254
MetaNetX MNXR193772
